# (Glc)1 (GlcNAc)2 (Man)7
KEGG glycan G01848

Properties:
- Mass: 1721.5
- Composition: (Glc)1 (GlcNAc)2 (Man)7

References:
- De Bruyn A et al. NMR evidence for a novel asparagine-linked oligosaccharide on cellobiohydrolase I from Trichoderma reesei RUTC 30. FEBS Lett 405:111-3 (1997) PMID:9094436
